Pathway figure: DEAD-Box Helicases in Colorectal Cancer: DDX3: DDX3 enhances the transcription of KRAS by increasing the binding of SP1 to the KRAS promoter, leading to increased KRAS expression and activation of the PI3K/AKT pathway
Paper: DEAD-box helicase family proteins: emerging targets in digestive system cancers and advances in targeted drug development. Xiaochao Ma, et al. J Transl Med. 2024;22(NA). PMC11662784, F4
Automatic matches of the figure's words to Homo sapiens gene names (unchecked): DDX5, DDX10, DDX17, DDX21, DDX27, KRAS, SP1, DVL2, CTNNB1, MTOR, NPM1, RPL35, WDR5, FOXM1, ZEB1, CYBRD1, CDK1

Caption: The Role of DEAD-Box Helicases in Colorectal Cancer: DDX3: DDX3 enhances the transcription of KRAS by increasing the binding of SP1 to the KRAS promoter, leading to increased KRAS expression and activation of the PI3K/AKT pathway. This results in the phosphorylation of GSK3β at Ser9, reducing GSK3β-mediated degradation of β-catenin, thereby increasing β-catenin levels. This subsequently promotes tumor invasion and metastasis through the β-catenin/ZEB1 axis. Additionally, DDX3 acts as a regulatory subunit of CK1ε, promoting CK1ε-mediated phosphorylation of Dvl2. The increased phosphorylated Dvl2 blocks PP2A-mediated degradation of β-catenin, enhancing β-catenin stability and increasing its binding to TCF in the nucleus. This upregulates the downstream genes of the β-catenin/TCF signaling pathway, promoting tumor invasion and progression in colorectal cancer. Knockdown of DDX3 induces G1 phase cell cycle arrest. DDX5: DDX5 and β-catenin occupy the TCF4/LEF binding elements (TBE) on the FOXM1 promoter, acting as a transcriptional co-stimulatory factor to promote FOXM1 transcription. Overexpression of FOXM1 enhances the proliferation, migration, and tumor growth in colorectal cancer. O-GlcNAcylation of DDX5 protein increases its stability, which activates the AKT/mTOR signaling pathway, promoting colorectal cancer progression. DDX10: DDX10 selectively splices the mRNA of RPL35, increasing the occurrence of AT (alternative terminator) in RPL35 mRNA. This then affects downstream E2F transcription factor-mediated signaling pathways, promoting colorectal cancer progression. DDX17: DDX17 reduces the levels of Claudin-1 and E-cadherin while increasing the levels of Vimentin and N-cadherin, thereby promoting the EMT process. DDX17 downregulates miR-149-3p, reducing its inhibitory effect on CYBRD1 expression by binding to the 3´-UTR of CYBRD1. The resulting increase in CYBRD1 expression promotes CRC cell metastasis and EMT, contributing to the aggressive progression and invasion of colorectal cancer. DDX21: DDX21 interacts with WDR5, a core component of the MLL/SET1 complex, increasing the enrichment of H3K4me3 on the CDK1 promoter and enhancing CDK1 expression at the transcriptional level. This accelerates the cell cycle, promoting colorectal cancer cell proliferation and tumor growth. DDX21 also promotes the G2/M transition in CRC cells and enhances tumor proliferation and growth in vivo. Furthermore, DDX21 promotes the expression of MMP-2 and MMP-9. DDX27: DDX27 regulates EMT by upregulating mesenchymal markers (Slug and Vimentin) and downregulating epithelial markers (E-cadherin), thereby promoting colorectal cell migration and invasion. DDX27 protein directly interacts with NPM1, facilitating its interaction with p65 in the nucleus, which increases the binding activity of p65 to NF-κB target gene promoters. This enhances transcription and upregulates downstream NF-κB target genes, promoting colorectal tumor progression
